Pathway: UDP-4-deoxy-4-formamido-beta-L-arabinose biosynthesis
Organism: Salmonella paratyphi A (strain ATCC 9150 / SARB42)

Class: Nucleotide-sugar biosynthesis

Sub-pathway: UDP-4-deoxy-4-formamido-beta-L-arabinose from UDP-alpha-D-glucuronate
Step 1 of 3: Bifunctional polymyxin resistance protein ArnA, gene arnA (SPA0564), UniProt Q5PNA6, EC 2.1.2.13, 1.1.1.305
  UDP-alpha-D-glucuronate + NAD(+) = UDP-beta-L-threo-pentopyranos-4-ulose + CO2 + NADH [RHEA:24702]
  UDP-4-amino-4-deoxy-beta-L-arabinose + (6R)-10-formyltetrahydrofolate = UDP-4-deoxy-4-formamido-beta-L-arabinose + (6S)-5,6,7,8-tetrahydrofolate + H(+) [RHEA:24706]
  Evidence for the pathway: by sequence model
Step 2 of 3: UDP-4-amino-4-deoxy-L-arabinose--oxoglutarate aminotransferase, gene arnB (SPA0566), UniProt Q5PNA4, EC 2.6.1.87
  UDP-4-amino-4-deoxy-beta-L-arabinose + 2-oxoglutarate = UDP-beta-L-threo-pentopyranos-4-ulose + L-glutamate [RHEA:24710]
  Cofactors: pyridoxal 5'-phosphate
  Evidence for the pathway: by sequence model
Step 3 of 3: Bifunctional polymyxin resistance protein ArnA, gene arnA (SPA0564), UniProt Q5PNA6, EC 2.1.2.13, 1.1.1.305
  UDP-alpha-D-glucuronate + NAD(+) = UDP-beta-L-threo-pentopyranos-4-ulose + CO2 + NADH [RHEA:24702]
  UDP-4-amino-4-deoxy-beta-L-arabinose + (6R)-10-formyltetrahydrofolate = UDP-4-deoxy-4-formamido-beta-L-arabinose + (6S)-5,6,7,8-tetrahydrofolate + H(+) [RHEA:24706]
  Function: Bifunctional enzyme that catalyzes the oxidative decarboxylation of UDP-glucuronic acid (UDP-GlcUA) to UDP-4-keto-arabinose (UDP-Ara4O) and the addition of a formyl group to UDP-4-amino-4-deoxy-L-arabinose (UDP-L-Ara4N) to form UDP-L-4-formamido-arabinose (UDP-L-Ara4FN). The modified arabinose is attached to lipid A and is required for resistance to polymyxin and cationic antimicrobial peptides.
  Evidence for the pathway: by sequence model
